# mmu-miR-3473c

Organism: Mus musculus
Source: miRTarBase
Content: experimentally tested microRNA to target interactions; genes are those of the organism named

Weak evidence from HITS-CLIP, PMID 19536157 (18):
Cytip, Coro2a, E4f1, Aqp3, Nr2f2, Rs1, Alkbh1, Fbxl16, Rcan2, Nipal4, Lnpk, 5730409E04Rik, Sh3bgrl, Clec4a2, Kctd1, Lhfpl4, Ptgfr, Sri

Weak evidence from HITS-CLIP, PMID 21258322 (160):
AA986860, Adarb2, Afmid, Agap1, Alox8, Als2cl, Ankrd40, Aph1c, Apold1, Aqp7, Asxl2, Atp2b2, Atpaf2, Atrn, Axl, Bace1, Banp, Baz2a, Bco1, Bri3bp, Brip1, Btrc, Camk2n1, Ccdc148, Ccdc32,
Ccl9, Ccr9, Cdk9, Celf5, Chic1, Chrna1, Clptm1, Cnr2, Dcaf12l2, Dcaf4, Ddo, Ddx27, Dhdh, Dph3, Dph5, Dpy19l1, Dqx1, Eln, Emx2, Epb41l1, Esf1, Exoc8, F9, Fam199x, Fam81a,
Galnt13, Ggps1, Golga7b, Gon7, Gpi1, Gpr157, Grap, H2-D1, Hemk2, Hhex, Hlcs, Idua, Iigp1c, Irgm1, Kcnn1, Klrk1, Lancl1, Lhx5, Lyrm9, Mafk, Magt1, Medag, Mfsd2b, Mkrn2os, Mlxip,
Moap1, Mpg, Mpv17, Mylk2, Mysm1, Naip2, Naip5, Nav2, Ncbp3, Ncoa7, Ndrg1, Ndrg2, Nemp2, Nf2, Nif3l1, Nol11, Nphs1, Nrg3, Ntrk2, Nup133, Ociad2, Olig3, Otop1, Pgm5, Pla2g4b,
Plxnb1, Pm20d2, Prkag3, Pttg1, Rab11fip1, Rabggta, Rad52, Rasgrp3, Rbm14, Rbm34, Rbm8a, Reep3, Riok2, Rnase4, Rnf139, Rnf168, Rps6kb1, Rsad1, S1pr5, Sap18, Scd3, Sdc4, Sema3e, Serpinb1c, Slamf8,
Slc22a15, Slc43a2, Slc4a8, Slc5a3, Sox9, Spaca7b, Spc24, Spef1, Spon1, Ssr1, St6galnac1, Tbc1d24, Tbl1xr1, Tbx5, Thap1, Tmem132b, Tmem238, Tmem242, Trim43b, Trp53rka, Trp53rkb, Tspan15, Uba1, Ubtf, Wdr59,
Xrcc2, Zbtb9, Zfp1, Zfp202, Zfp229, Zfp78, Zfp790, Zfp839, Zfp949, Zyg11b

Weak evidence from HITS-CLIP, PMID 23142080 (3):
Tacc1 Slc26a2 Rsad2

Weak evidence from HITS-CLIP, PMID 23597149 (10):
- Adm (adrenomedullin)
- Atxn7 (ataxin 7)
- Dkk2 (dickkopf WNT signaling pathway inhibitor 2)
- Itgam (integrin alpha M)
- Myo18b (myosin XVIIIb)
- Rasd2 (RASD family, member 2)
- Shc4 (SHC (Src homology 2 domain containing) family, member 4)
- Slc60a2c (solute carrier family 60 member 2C)
- Synb (syncytin b)
- Tmem8b (transmembrane protein 8B)

Weak evidence from HITS-CLIP, PMID 25083871 (7):
Cyb5r3, Mbp, Pcdh20, Rock2, Ror2, Rph3a, Tradd
